Equation: N,N-diacetyllegionaminate + CTP = CMP-N,N-diacetyllegionaminate + diphosphate
Left side:
- N,N-diacetyllegionaminate: CHEBI:68669; formula C13H21N2O8, charge -1; SMILES CC(=O)N[C@@H]([C@@H]1O[C@](O)(C(=O)[O-])C[C@H](O)[C@H]1NC(C)=O)[C@@H](C)O
- CTP [CTP(4−)]: CHEBI:37563; formula C9H12N3O14P3, charge -4; SMILES Nc1ccn([C@@H]2O[C@H](COP(=O)([O-])OP(=O)([O-])OP(=O)([O-])[O-])[C@@H](O)[C@H]2O)c(=O)n1
Right side:
- CMP-N,N-diacetyllegionaminate [CMP-N,N-diacetyllegionaminate(2−)]: CHEBI:68670; formula C22H32N5O15P, charge -2; SMILES CC(=O)N[C@@H]([C@@H]1O[C@](OP(=O)([O-])OC[C@H]2O[C@@H](n3ccc(N)nc3=O)[C@H](O)[C@@H]2O)(C(=O)[O-])C[C@H](O)[C@H]1NC(C)=O)[C@@H](C)O
- diphosphate [diphosphate(3−)]: CHEBI:33019; formula HO7P2, charge -3; SMILES O=P([O-])([O-])OP(=O)([O-])O
Reaction SMILES (left to right): [H][C@@]1([C@H](NC(C)=O)[C@@H](C)O)O[C@](O)(C(=O)[O-])C[C@H](O)[C@H]1NC(C)=O.NC1=NC(=O)N([C@@H]2O[C@H](COP(=O)([O-])OP(=O)([O-])OP(=O)([O-])[O-])[C@@H](O)[C@H]2O)C=C1>>[H][C@@]1([C@H](NC(C)=O)[C@@H](C)O)O[C@](OP(=O)([O-])OC[C@H]2O[C@@H](N3C=CC(N)=NC3=O)[C@H](O)[C@@H]2O)(C(=O)[O-])C[C@H](O)[C@H]1NC(C)=O.O=P([O-])([O-])OP(=O)([O-])O
Status: approved, chemically balanced.

Enzymes curated in Swiss-Prot (2 proteins, 2 organisms):
- Campylobacter jejuni subsp. jejuni serotype O:2 (strain ATCC 700819 / NCTC 11168): legF (Q0P8S7; experimental; PMID:19282391)
- Legionella pneumophila subsp. pneumophila (strain Philadelphia 1 / ATCC 33152 / DSM 7513): neuA (Q5ZXI0; experimental; PMID:18275154)

Literature: PMID:19282391, PMID:18275154

Enzyme classification: EC 2.7.7.82, CMP-N,N'-diacetyllegionaminic acid synthase
Cross-references: MetaCyc RXN-12239; KEGG R10182
Rhea entry RHEA:34675.
